ModelSEED biochemistry: compounds

ADP-SUGARS (cpd22245): formula C10H12N5O10P2R, charge -2; SMILES *OP(=O)([O-])OP(=O)([O-])OC[C@H]1O[C@@H](n2cnc3c(N)ncnc32)[C@H](O)[C@@H]1O; synonyms an ADP-sugar; MetaCyc ADP-SUGARS; reaction: H2O + ADP-SUGARS <=> AMP + H+ + Alpha-D-aldose-1-phosphates (rxn19078)
2-amino-5,6-dihydro-4H-1,3-thiazine (cpd22246): formula C4H9N2S, charge 1, mass 116.0; SMILES [NH2+]=C1NCCCS1; InChIKey PQXQEOIFIUJLIE-UHFFFAOYSA-O; synonyms ADT; MetaCyc ADT
Ag2SO4(aq) (cpd22247): formula Ag2O4S, charge 0, mass 311.798; SMILES O=S(=O)([O-])[O-].[Ag+].[Ag+]; InChIKey YPNVIBVEFVRZPJ-UHFFFAOYSA-L; synonyms silver sulfate(aq); MetaCyc AG2SO4
ala-gly-ala-gly (cpd22248): formula C10H18N4O5, charge 0, mass 274.0; SMILES C[C@H]([NH3+])C(=O)NCC(=O)N[C@@H](C)C(=O)NCC(=O)[O-]; InChIKey VWEWCZSUWOEEFM-WDSKDSINSA-N; synonyms L-ala-Gly-L-Ala-Gly; MetaCyc ALA-GLY-ALA-GLY; reaction: H2O + ala-gly-ala-gly <=> 2 L-alanylglycine (rxn19569)
allylthiourea (cpd22253): formula C4H8N2S, charge 0, mass 116.0; SMILES C=CCNC(N)=S; InChIKey HTKFORQRBXIQHD-UHFFFAOYSA-N; synonyms alylthiourea; thiosinamine; MetaCyc ALLYLTHIOUREA
DFA I (cpd22255): formula C12H20O10, charge 0, mass 324.0; SMILES OC[C@H]1OC2(COC3(CO2)O[C@H](CO)C(O)[C@@H]3O)[C@@H](O)C1O; InChIKey DKOQIDXJOZQKIG-IWVYUFMMSA-N; synonyms alpha-D-fructofuranose beta-D-fructofuranose 1,2':1,2'-dianhydride; MetaCyc ALPHA-D-FRUCTOFURANOSE-BETA-D-FRUCTO; reaction: (nothing) => DFA I (rxn18946)
ALPHA-D-GLUCOSYL-ETCETERA-ACYLGLYCEROL (cpd22257): formula C22H36O19R2, charge 0; SMILES *OC[C@H](CO[C@H]1O[C@H](CO[C@H]2O[C@H](CO[C@H]3O[C@H](CO)[C@@H](O)[C@H](O)[C@H]3O)[C@@H](O)[C@H](O)[C@H]2O)[C@@H](O)[C@H](O)[C@H]1O)OC(*)=O; synonyms an alpha-D-glucosyl-1,6-alpha-D-glucosyl-1,6-alpha-D-glucosyl-1,3-1-O-alkyl-2-O-acylglycerol; MetaCyc ALPHA-D-GLUCOSYL-ETCETERA-ACYLGLYCEROL; reaction: 3-phosphoadenylylsulfate + ALPHA-D-GLUCOSYL-ETCETERA-ACYLGLYCEROL <=> Adenosine 3-5-bisphosphate + H+ + 6-SULFO-ALPHA-ETCETERA-ACYLGLYCEROL (rxn17733)
alpha-D-xylosyl-(1->6)-beta-D-glucosyl- (1->4)-beta-D-glucose (cpd22259): formula C17H30O15, charge 0, mass 474.0; SMILES OC[C@H]1O[C@@H](O)[C@H](O)[C@@H](O)[C@@H]1O[C@@H]1O[C@H](CO[C@H]2OC[C@@H](O)[C@H](O)[C@H]2O)[C@@H](O)[C@H](O)[C@H]1O; InChIKey BSCUNSVAACYEAI-CHIDMJEYSA-N; MetaCyc ALPHA-D-XYLOSYL-1-6-BETA-D-GLUCOS; reaction: H2O + XXXG xyloglucan oligosaccharide <=> alpha-D-xylosyl-(1->6)-beta-D-glucosyl- (1->4)-beta-D-glucose + alpha-D-xylosyl-(1->6)-beta-D-glucosyl- (1->4)-beta-D-glucosyl-(6->1)-alpha-D-xylose (rxn17928)
alpha-methyldopamine (cpd22260): formula C9H14NO2, charge 1, mass 167.0; SMILES CC([NH3+])Cc1ccc(O)c(O)c1; InChIKey KSRGADMGIRTXAF-UHFFFAOYSA-O; MetaCyc ALPHA-METHYLDOPAMINE
2-methylmethionine (cpd22261): formula C6H13NO2S, charge 0, mass 163.0; SMILES CSCCC(C)([NH3+])C(=O)[O-]; InChIKey ZYVMPHJZWXIFDQ-LURJTMIESA-N; synonyms alpha-methylmethionine; MetaCyc ALPHA-METHYLMETHIONINE
alpha-methyltryptophan (cpd22262): formula C12H14N2O2, charge 0, mass 218.0; SMILES CC([NH3+])(Cc1c[nH]c2ccccc12)C(=O)[O-]; InChIKey ZTTWHZHBPDYSQB-LBPRGKRZSA-N; MetaCyc ALPHA-METHYLTRYPTOPHAN
alpha-N-acetylneuraminyl-(2->3)-beta-D-galactose-(1->3)-(alpha-N-acetylneuraminyl-(2->6))-N-acetyl-D-galactosaminyl-R (cpd22264): formula C36H56N3O27R, charge -2; SMILES *O[C@H]1O[C@H](CO[C@]2(C(=O)[O-])C[C@H](O)[C@@H](NC(C)=O)[C@H]([C@H](O)[C@H](O)CO)O2)[C@H](O)[C@H](O[C@@H]2O[C@H](CO)[C@H](O)[C@H](O[C@]3(C(=O)[O-])C[C@H](O)[C@@H](NC(C)=O)[C@H]([C@H](O)[C@H](O)CO)O3)[C@H]2O)[C@H]1NC(C)=O; synonyms an N-acetyl-alpha-neuraminyl-(2->3)-beta-D-galactosyl-(1->3)-[(alpha-N-acetylneuraminyl-(2->6)]-N-acetyl-alpha-D-galactosaminyl-R; MetaCyc ALPHA-N-DIACETYLNEURAMINYL-23-BETA-D-ETC; reaction: CMP-N-acetylneuraminate + alpha-N-acetylneuraminyl-(2->3)-beta-D-galactosyl-(1->3)-N-acetyl-D-galactosaminyl-R <=> CMP + H+ + alpha-N-acetylneuraminyl-(2->3)-beta-D-galactose-(1->3)-(alpha-N-acetylneuraminyl-(2->6))-N-acetyl-D-galactosaminyl-R (rxn17636)
alpha-naphthyl acetate (cpd22265): formula C12H10O2, charge 0, mass 186.0; SMILES CC(=O)Oc1cccc2ccccc12; InChIKey VGKONPUVOVVNSU-UHFFFAOYSA-N; MetaCyc ALPHA-NAPHTHYL-ACETATE
ALPHA-SIALYL-GROUPS (cpd22266): MetaCyc ALPHA-SIALYL-GROUPS; reaction: N-ACETYLNEURAMINATE-GLYCOSIDES <=> 2,7-Anhydro-alpha-N-acetylneuraminic acid + ALPHA-SIALYL-GROUPS (rxn18943)
alpha,beta-trehalose (cpd22267): formula C12H22O11, charge 0, mass 342.0; SMILES OC[C@H]1O[C@@H](O[C@H]2O[C@H](CO)[C@@H](O)[C@H](O)[C@H]2O)[C@H](O)[C@@H](O)[C@@H]1O; InChIKey HDTRYLNUVZCQOY-BTLHAWITSA-N; synonyms alpha-D-glucopyranosyl-(1&harr,1)-beta-D-glucopyranoside; alpha-D-glucopyranosyl-(1<->1)-beta-D-glucopyranoside; alpha-D-glucopyranosyl-beta-D-glucopyranoside; neotrehalose; MetaCyc ALPHABETA-TREHALOSE; reaction: H+ [inside] + alpha,beta-trehalose [outside] + PTSH-PHOSPHORYLATED [inside] <=> Protein-Histidines [inside] + alpha,beta-D-trehalose 6-phosphate [inside] (rxn41623)
amino-group (cpd22269): formula CH3N, charge 0, mass 29.041; synonyms an amino group; MetaCyc AMINO-GROUP
2-amino-4-hydroxy-6-trihydroxypropyldihydropteridin-P3 (cpd22270): formula C9H15N5O13P3, charge -3, mass 497.0; SMILES NC1=[NH+]C(O)C2=C(NCC(C(O)C(O)COP(=O)([O-])OP(=O)([O-])OP(=O)([O-])[O-])=N2)N1; InChIKey AHARDFRAPCZVIP-UHFFFAOYSA-K; synonyms amino-hydroxy-hydroxypropyl-dihydropteridin; MetaCyc AMINO-HYDROXY-OHPROPYL_DIHYDROPTERIDIN
AMP group (cpd22272): formula C10H12N5O7P, charge 0, mass 345.208; synonyms O-adenosine-5'-phosphate; adenosine 5'-phosphate group; MetaCyc AMP-GROUP
AMP-N-epsilon-(N-alpha-acetyl lysine methyl ester) 5-phosphoramidate (cpd22273): formula C19H29N7O9P, charge -1, mass 517.0; SMILES COC(=O)[C@H](CCCCNP(=O)([O-])OC[C@H]1O[C@@H](n2cnc3c(N)ncnc32)[C@H](O)[C@@H]1O)NC(C)=O; InChIKey AFMFBMLZLNTTTL-URQYDQELSA-M; synonyms AMP-lysine; MetaCyc AMP-LYSINE
AMP-Mor (cpd22274): formula C14H20N6O7P, charge -1, mass 416.0; SMILES Nc1ncnc2c1ncn2[C@@H]1O[C@H](COP(=O)([O-])N2CCOCC2)[C@@H](O)[C@H]1O; InChIKey XXDDQPLHHUHJOU-IDTAVKCVSA-M; synonyms adenosine 5'-monophosphomorpholidate; adenosine 5-monophosphomorpholidate; MetaCyc AMP-MOR
an Nalpha-acetylated amino acid (cpd22275): MetaCyc AN-NALPHA-ACETYLATED-AMINO-
ANILIDE (cpd22276): formula C7H6NOR, charge 0; SMILES *C(=O)Nc1ccccc1; MetaCyc ANILIDE; reaction: H2O + ANILIDE <=> Aniline + Carboxylates (rxn19184)
ANTHOCYANIDIN-3-O-D-GLUCOSIDE (cpd22277): formula C21H18O10R2, charge 0; SMILES *c1cc(-c2[o+]c3cc(O)cc([O-])c3cc2OC2O[C@H](CO)[C@@H](O)[C@H](O)[C@H]2O)cc(*)c1O; MetaCyc ANTHOCYANIDIN-3-O-D-GLUCOSIDE; reaction: Anthocyanidins + UDP-GLUCOSE <=> UDP + H+ + ANTHOCYANIDIN-3-O-D-GLUCOSIDE (rxn17500)
APO-CITRATE-LYASE (cpd22279): formula C3H6NO2R2, charge 1; SMILES *[NH2+][C@@H](CO)C(*)=O; synonyms an apo [citrate-lyase acyl-carrier protein]; MetaCyc APO-CITRATE-LYASE; reaction: 2'-(5''-triphosphoribosyl)-3'-dephospho-CoA + APO-CITRATE-LYASE <=> PPi + HOLO-CITRATE-LYASE (rxn17711)
APO-ENTB (cpd22280): MetaCyc APO-ENTB; reaction: CoA + APO-ENTB + Apo-Aryl-Carrier-Proteins <=> Adenosine 3-5-bisphosphate + ENTB-CPLX + Holo-Aryl-Carrier-Proteins (rxn19670)
arginine-methyl-ester (cpd22282): formula C7H18N4O2, charge 2, mass 188.0; SMILES COC(=O)C([NH3+])CCC[NH+]=C(N)N; InChIKey ZDLDXNCMJBOYJV-UHFFFAOYSA-P; MetaCyc ARGININE-METHYL-ESTER
As+5 (cpd22283): formula As, charge 5, mass 75.0; SMILES [AsH8+5]; InChIKey HAYXDMNJJFVXCI-UHFFFAOYSA-N; synonyms Arsenic (V); Arsenic ion (5+); As5+; arsenic ion; KEGG C20296; MetaCyc AS+5
asolectin (cpd22285): MetaCyc ASOLECTIN
ASPARTYL-ASX-TRNAS (cpd22287): formula C32H39N12O24P3R, charge -3; SMILES *OP(=O)([O-])OC[C@H]1O[C@@H](n2ccc(N)nc2=O)[C@H](O)[C@@H]1OP(=O)([O-])OC[C@H]1O[C@@H](n2ccc(N)nc2=O)[C@H](O)[C@@H]1OP(=O)([O-])OC[C@H]1O[C@@H](n2cnc3c(N)ncnc32)[C@H](OC(=O)[C@@H]([NH3+])CC(=O)[O-])[C@@H]1O; synonyms an L-aspartyl-[tRNAAsx]; MetaCyc ASPARTYL-ASX-TRNAS; reaction: ATP + L-Aspartate + ASX-tRNAs <=> PPi + AMP + H+ + ASPARTYL-ASX-TRNAS (rxn18994)
ASX-tRNAs (cpd22288): formula C28H35N11O21P3R, charge -2; SMILES *OP(=O)(O)OC[C@H]1O[C@@H](n2ccc(N)nc2=O)[C@H](O)[C@@H]1OP(=O)([O-])OC[C@H]1O[C@@H](n2ccc(N)nc2=O)[C@H](O)[C@@H]1OP(=O)([O-])OC[C@H]1O[C@@H](n2cnc3c(N)ncnc32)[C@H](O)[C@@H]1O; synonyms a tRNAAsx; MetaCyc ASX-tRNAs; reaction: ATP + L-Aspartate + ASX-tRNAs <=> PPi + AMP + H+ + ASPARTYL-ASX-TRNAS (rxn18994)
Accep-Xyloglucan-With-Xyloglucanyl-Segs (cpd22289): synonyms an acceptor xyloglucan with xyloglucanyl segment; MetaCyc Accep-Xyloglucan-With-Xyloglucanyl-Segs; reaction: Acceptor-Xyloglucans + Donor-Xyloglucans <=> Accep-Xyloglucan-With-Xyloglucanyl-Segs + Donor-Xyloglucan-Cleaved-Xyloglucanyls (rxn17560)
Acceptor (cpd22290): synonyms an oxidized electron carrier; an oxidized unknown electron acceptor; an oxidized unknown electron donor; MetaCyc Acceptor; takes part in 967 reactions
Acceptor-Xyloglucans (cpd22291): synonyms an acceptor xyloglucan; MetaCyc Acceptor-Xyloglucans; reaction: Acceptor-Xyloglucans + Donor-Xyloglucans <=> Accep-Xyloglucan-With-Xyloglucanyl-Segs + Donor-Xyloglucan-Cleaved-Xyloglucanyls (rxn17560)
Acetan (cpd22292): formula C138H213O112R2, charge -3; SMILES *O[C@H]1O[C@H](COC(C)=O)[C@@H](O[C@@H]2O[C@H](CO)[C@@H](O[C@H]3O[C@H](COC(C)=O)[C@@H](O[C@@H]4O[C@H](CO)[C@@H](O[C@H]5O[C@H](COC(C)=O)[C@@H](O[C@@H]6O[C@H](CO)[C@@H](O*)[C@H](O[C@H]7O[C@H](COC(C)=O)[C@@H](O)[C@H](O)[C@@H]7O[C@@H]7O[C@H](C(=O)[O-])[C@@H](O[C@H]8O[C@H](CO[C@@H]9O[C@H](CO[C@@H]%10O[C@@H](C)[C@H](O)[C@@H](O)[C@H]%10O)[C@@H](O)[C@H](O)[C@H]9O)[C@@H](O)[C@H](O)[C@H]8O)[C@H](O)[C@H]7O)[C@H]6O)[C@H](O)[C@H]5O)[C@H](O[C@H]5O[C@H](COC(C)=O)[C@@H](O)[C@H](O)[C@@H]5O[C@@H]5O[C@H](C(=O)[O-])[C@@H](O[C@H]6O[C@H](CO[C@@H]7O[C@H](CO[C@@H]8O[C@@H](C)[C@H](O)[C@@H](O)[C@H]8O)[C@@H](O)[C@H](O)[C@H]7O)[C@@H](O)[C@H](O)[C@H]6O)[C@H](O)[C@H]5O)[C@H]4O)[C@H](O)[C@H]3O)[C@H](O[C@H]3O[C@H](COC(C)=O)[C@@H](O)[C@H](O)[C@@H]3O[C@@H]3O[C@H](C(=O)[O-])[C@@H](O[C@H]4O[C@H](CO[C@@H]5O[C@H](CO[C@@H]6O[C@@H](C)[C@H](O)[C@@H](O)[C@H]6O)[C@@H](O)[C@H](O)[C@H]5O)[C@@H](O)[C@H](O)[C@H]4O)[C@H](O)[C@H]3O)[C@H]2O)[C@H](O)[C@H]1O; MetaCyc Acetan; reaction: L-Rha-beta-(1,6)-Glc-beta-(1,6)-Glc-alpha-(1,4)-GlcA-beta-(1,2)-NAc-D-Man-alpha-(1,3)-D-Glc-beta-(1,4)-Nac-Glc-alpha-1-diphosphoundecaprenol <=> Bactoprenyl diphosphate + Acetan (rxn22162)
Activated-Complement-C1s (cpd22300): synonyms activated complement subcomponent C1s; MetaCyc Activated-Complement-C1s; reaction: H2O + complement-subcomponent-C1s <=> Activated-Complement-C1s (rxn18094)
Activated-Protein-C (cpd22302): synonyms an activated protein C; MetaCyc Activated-Protein-C; reaction: Protein-C <=> Activated-Protein-C (rxn21127)
Activated-tRNA (cpd22303): MetaCyc Activated-tRNA; reaction: L-Cysteine + Activated-tRNA <=> L-Serine + tRNA-Containing-Thionucleotide (rxn27391)
Active-Clotting-Enzyme (cpd22304): synonyms active clotting enzyme; MetaCyc Active-Clotting-Enzyme; reaction: H2O + limulus-proclotting-enzyme <=> Active-Clotting-Enzyme (rxn18111)
Acyl-L-Lysines (cpd22305): formula C7H13N2O3R, charge 0; SMILES *C(=O)NCCCC[C@H]([NH3+])C(=O)[O-]; synonyms an N6-acyl-L-lysine; MetaCyc Acyl-L-Lysines; reaction: H2O + H+ + Acyl-L-Lysines <=> L-Lysine + Carboxylates (rxn19052)
Acyl-homoserines (cpd22308): formula C5H7NO4R, charge -1; SMILES *C(=O)N[C@@H](CCO)C(=O)[O-]; synonyms an N-acyl-L-homoserine; MetaCyc Acyl-homoserines; reaction: H2O + Acyl-homoserine-lactones <=> H+ + Acyl-homoserines (rxn17784)